ModelSEED biochemistry: reactions without an EC number (Primary Database) (part 73 of 108)

21104 reactions.

H2O + (8S,9R)-epoxy-(5Z,11Z,14Z)-eicosatrienoate <=> (8R,9R)-dihydroxy-(5Z,11Z,14Z)-eicosatrienoate
  54016, rxn53620; dG'0 3.8 +/- 0.7 kcal/mol (eQuilibrator); Rhea 54016, 54017, 54018, 54019
Propionyl-CoA + L-lysyl-[protein] <=> CoA + H+ + N(6)-propanoyl-L-lysyl-[protein]
  54020, rxn53621; Rhea 54020, 54021, 54022, 54023; not balanced as written (CPDFORMERROR)
O2 + 2-Oxoglutarate + L-histidyl-[ribosomal protein uL15] <=> CO2 + Succinate + (3S)-3-hydroxy-L-histidyl-[ribosomal protein uL15]
  54024, rxn53622; Rhea 54024, 54025, 54026, 54027; not balanced as written (CPDFORMERROR)
3 O2 + 14-alpha-methylsteroids + 3 reduced [NADPH--hemoprotein reductase] <=> 4 H2O + Formate + 4 H+ + Delta-14-steroids + 3 oxidized [NADPH--hemoprotein reductase]
  54028, rxn53623; Rhea 54028, 54029, 54030, 54031; not balanced as written (CPDFORMERROR)
10-Formyltetrahydrofolate + dTDP-4-amino-4,6-dideoxy-D-glucose <=> H+ + Tetrahydrofolate + dTDP-4-formamido-4,6-dideoxy-alpha-D-glucose
  54032, rxn53624; Rhea 54032, 54033, 54034, 54035
H+ + arseno-mycothiol + L-Cysteine-Desulfurases <=> Arsenite + [mycoredoxin]-S-mycothiol-L-cysteine
  54036, rxn53625; Rhea 54036, 54037, 54038, 54039; not balanced as written (CPDFORMERROR)
H2O + Farnesyldiphosphate => PPi + (2E,6E)-hedycaryol
  54056, rxn53626; Rhea 54056, 54057, 54058, 54059
H2O + Farnesyldiphosphate => PPi + (2Z,6E)-hedycaryol
  54060, rxn53627; Rhea 54060, 54061, 54062, 54063
S-Adenosyl-L-methionine + 5-carboxymethoxyuridine(34) in tRNA <=> S-Adenosyl-homocysteine + 5-methoxycarbonylmethoxyuridine(34) in tRNA
  54080, rxn53628; Rhea 54080, 54081, 54082, 54083; not balanced as written (CPDFORMERROR)
H2O + L-Glutamine + 7-cyano-7-carbaguanosine(15) in tRNA <=> L-Glutamate + archaeosine(15) in tRNA
  54084, rxn53629; Rhea 54084, 54085, 54086, 54087; not balanced as written (CPDFORMERROR)
NADH + O2 + H+ + Homoprotocatechuate => H2O + NAD + 2,4,5-trihydroxyphenylacetate
  54088, rxn53630; Rhea 54088, 54089, 54090, 54091
NADPH + O2 + H+ + Homoprotocatechuate => H2O + NADP + 2,4,5-trihydroxyphenylacetate
  54092, rxn53631; Rhea 54092, 54093, 54094, 54095
S-Adenosyl-L-methionine + N-terminal L-alanyl-L-prolyl-L-lysyl-[protein] <=> S-Adenosyl-homocysteine + H+ + N-terminal N-methyl-L-alanyl-L-prolyl-L-lysyl-[protein]
  54096, rxn53632; Rhea 54096, 54097, 54098, 54099; not balanced as written (CPDFORMERROR)
S-Adenosyl-L-methionine + N-terminal L-prolyl-L-prolyl-L-lysyl-[protein] <=> S-Adenosyl-homocysteine + H+ + N-terminal N-methyl-L-prolyl-L-prolyl-L-lysyl-[protein]
  54100, rxn53633; Rhea 54100, 54101, 54102, 54103; not balanced as written (CPDFORMERROR)
S-Adenosyl-L-methionine + N-terminal L-seryl-L-prolyl-L-lysyl-[protein] <=> S-Adenosyl-homocysteine + H+ + N-terminal N-methyl-L-seryl-L-prolyl-L-lysyl-[protein]
  54104, rxn53634; Rhea 54104, 54105, 54106, 54107; not balanced as written (CPDFORMERROR)
Geranylgeranyl diphosphate => PPi + pseudolaratriene
  54116, rxn53635; Rhea 54116, 54117, 54118, 54119
O2 + Renilla luciferin => coelenterazine h dioxetanone
  54120, rxn53636; Rhea 54120, 54121, 54122, 54123
coelenterazine h dioxetanone => CO2 + Oxidized Renilla luciferin
  54124, rxn53637; Rhea 54124, 54125, 54126, 54127
UDP-N-acetylglucosamine + 3-O-(alpha-D-Mannosyl)-L-threonyl-[protein] <=> UDP + H+ + 3-O-(N-acetyl-beta-D-glucosaminyl-(1->2)-alpha-D-mannosyl)-L-threonyl-[protein]
  54128, rxn53638; Rhea 54128, 54129, 54130, 54131; not balanced as written (CPDFORMERROR)
D-glucose-6-phosphate + NDP-glucose <=> NDP + Trehalose 6-phosphate
  54132, rxn53639; Rhea 54132, 54133, 54134, 54135
S-Adenosyl-L-methionine + cytidine(48) in tRNA precursor <=> S-Adenosyl-homocysteine + H+ + 5-methylcytidine(48) in tRNA precursor
  54136, rxn53640; Rhea 54136, 54137, 54138, 54139; not balanced as written (CPDFORMERROR)
S-Adenosyl-L-methionine + cytidine(49) in tRNA precursor <=> S-Adenosyl-homocysteine + H+ + 5-methylcytidine(49) in tRNA precursor
  54140, rxn53641; Rhea 54140, 54141, 54142, 54143; not balanced as written (CPDFORMERROR)
2 O2 + 2 2-Oxoglutarate + 5-methylcytidine(34) in mitochondrial tRNA(Met) <=> H2O + 2 CO2 + 2 Succinate + 5-formylcytidine(34) in mitochondrial tRNA(Met)
  54144, rxn53642; Rhea 54144, 54145, 54146, 54147; not balanced as written (CPDFORMERROR)
S-Adenosyl-L-methionine + a uridine in rRNA <=> S-Adenosyl-homocysteine + H+ + a 2'-O-methyluridine in rRNA
  54152, rxn53643; Rhea 54152, 54153, 54154, 54155; not balanced as written (CPDFORMERROR)
O2 + 2-Oxoglutarate + [ribosomal protein uS12]-L-proline <=> CO2 + Succinate + [ribosomal protein uS12]-(3S)-3-hydroxy-L-proline
  54156, rxn53644; Rhea 54156, 54157, 54158, 54159; not balanced as written (CPDFORMERROR)
O2 + 2-Oxoglutarate + [ribosomal protein uS12]-(3S)-3-hydroxy-L-proline <=> CO2 + Succinate + [ribosomal protein uS12]-(3S)-3,4-dihydroxy-L-proline
  54160, rxn53645; Rhea 54160, 54161, 54162, 54163; not balanced as written (CPDFORMERROR)
S-Adenosyl-L-methionine + a 5'-end (N(7)-methyl 5'-triphosphoguanosine)-(purine-ribonucleoside) in mRNA <=> S-Adenosyl-homocysteine + H+ + a 5'-end (N(2),N(7)-dimethyl 5'-triphosphoguanosine)-(purine-ribonucleoside) in mRNA
  54164, rxn53646; Rhea 54164, 54165, 54166, 54167; not balanced as written (CPDFORMERROR)
S-Adenosyl-L-methionine + a 5'-end (N(2),N(7)-dimethyl 5'-triphosphoguanosine)-(purine-ribonucleoside) in mRNA <=> S-Adenosyl-homocysteine + H+ + a 5'-end (N(2),N(2),N(7)-trimethyl 5'-triphosphoguanosine)-(purine-ribonucleoside) in mRNA
  54168, rxn53647; Rhea 54168, 54169, 54170, 54171; not balanced as written (CPDFORMERROR)
H2O + NAD + N(6)-acyl-L-lysyl-[protein] <=> Nicotinamide + 2''-O-acyl-ADP-D-ribose + L-lysyl-[protein]
  54172, rxn53648; Rhea 54172, 54173, 54174, 54175; not balanced as written (CPDFORMERROR)
NADP + ACP + RCHO <=> NADPH + H+ + a long-chain fatty acyl-[ACP]
  54176, rxn53649; Rhea 54176, 54177, 54178, 54179; not balanced as written (CPDFORMERROR)
NAD + ACP + RCHO <=> NADH + H+ + a long-chain fatty acyl-[ACP]
  54180, rxn53650; Rhea 54180, 54181, 54182, 54183; not balanced as written (CPDFORMERROR)
H2O + H+ + N-Acyl-L-amino acid <=> L-Amino acid + a carboxylate
  54184, rxn53651; Rhea 54184, 54185, 54186, 54187
H2O + N-Acetyl-L-phenylalanine <=> Acetate + L-Phenylalanine
  54188, rxn53652; Rhea 54188, 54189, 54190, 54191
3 S-Adenosyl-L-methionine + L-lysyl-[protein] <=> 3 S-Adenosyl-homocysteine + 3 H+ + N(6),N(6),N(6)-trimethyl-L-lysyl-[protein]
  54192, rxn53653; Rhea 54192, 54193, 54194, 54195; not balanced as written (CPDFORMERROR)
S-Adenosyl-L-methionine + N(6)-methyl-L-lysyl-[protein] <=> S-Adenosyl-homocysteine + H+ + N(6),N(6)-dimethyl-L-lysyl-[protein]
  54196, rxn53654; Rhea 54196, 54197, 54198, 54199; not balanced as written (CPDFORMERROR)
S-Adenosyl-L-methionine + N(6),N(6)-dimethyl-L-lysyl-[protein] <=> S-Adenosyl-homocysteine + H+ + N(6),N(6),N(6)-trimethyl-L-lysyl-[protein]
  54200, rxn53655; Rhea 54200, 54201, 54202, 54203; not balanced as written (CPDFORMERROR)
2 O2 + 2-(5Z,8Z,11Z,14Z)-eicosatetraenoyl-sn-glycero-3-phosphoethanolamine => 2-(prostaglandin G2)-sn-glycero-3-phosphoethanolamine
  54204, rxn53656; Rhea 54204, 54205, 54206, 54207
2 H+ + Donor-H2 + 2-(prostaglandin G2)-sn-glycero-3-phosphoethanolamine <=> H2O + Sulfur-Acceptors + 2-(prostaglandin H2)-sn-glycero-3-phosphoethanolamine
  54208, rxn53657; Rhea 54208, 54209, 54210, 54211; not balanced as written (CI:-2)
2 O2 + 2-(5Z,8Z,11Z,14Z)-eicosatetraenoyl-sn-glycero-3-phosphocholine => 2-(prostaglandin G2)-sn-glycero-3-phosphocholine
  54212, rxn53658; Rhea 54212, 54213, 54214, 54215
2 H+ + Donor-H2 + 2-(prostaglandin G2)-sn-glycero-3-phosphocholine <=> H2O + Sulfur-Acceptors + 2-(prostaglandin H2)-sn-glycero-3-phosphocholine
  54216, rxn53659; Rhea 54216, 54217, 54218, 54219; not balanced as written (CI:-2)
2-(prostaglandin H2)-sn-glycero-3-phosphocholine => 2-(prostaglandin E2)-sn-glycero-3-phosphocholine
  54224, rxn53660; Rhea 54224, 54225, 54226, 54227
2-(prostaglandin H2)-sn-glycero-3-phosphoethanolamine => 2-(prostaglandin E2)-sn-glycero-3-phosphoethanolamine
  54228, rxn53661; Rhea 54228, 54229, 54230, 54231
CDPcholine + 1,2-dicapryloyl-sn-glycerol <=> CMP + H+ + 1,2-dioctanoyl-sn-glycero-3-phosphocholine
  54232, rxn53662; Rhea 54232, 54233, 54234, 54235
CDPcholine + 1,2-Didecanoylglycerol <=> CMP + H+ + 1,2-didecanoyl-sn-glycero-3-phosphocholine
  54236, rxn53663; Rhea 54236, 54237, 54238, 54239
CDPcholine + 1,2-diolein <=> CMP + H+ + 1,2-(9Z-octadecenoyl)-sn-glycero-3-phosphocholine
  54240, rxn53664; Rhea 54240, 54241, 54242, 54243
CDPcholine + 1-Hexadecanoyl-2-(9Z-octadecenoyl)-sn-glycerol <=> CMP + H+ + 1-Hexadecanoyl-2-(9Z-octadecenoyl)-sn-glycero-3-phosphocholine
  54244, rxn53665; Rhea 54244, 54245, 54246, 54247
CDPethanolamine + 1,2-diolein <=> CMP + H+ + 1,2-(9Z-octadecenoyl)-sn-glycero-3-phosphoethanolamine
  54248, rxn53666; Rhea 54248, 54249, 54250, 54251
CDPethanolamine + 1-Hexadecanoyl-2-(9Z-octadecenoyl)-sn-glycerol <=> CMP + H+ + 1-Hexadecanoyl-2-(9Z-octadecenoyl)-sn-glycero-3-phosphoethanolamine
  54252, rxn53667; Rhea 54252, 54253, 54254, 54255
O2 + 2-Oxoglutarate + L-histidyl-[protein] <=> CO2 + Succinate + (3S)-3-hydroxy-L-histidyl-[protein]
  54256, rxn53668; Rhea 54256, 54257, 54258, 54259; not balanced as written (CPDFORMERROR)
O2 + 2-Oxoglutarate + L-asparaginyl-[protein] <=> CO2 + Succinate + (3S)-3-hydroxy-L-asparaginyl-[protein]
  54260, rxn53669; Rhea 54260, 54261, 54262, 54263; not balanced as written (CPDFORMERROR)
O2 + 2-Oxoglutarate + L-histidyl-[ankyrin-repeat domain protein] <=> CO2 + Succinate + (3S)-3-hydroxy-L-histidyl-[ankyrin-repeat domain protein]
  54264, rxn53670; Rhea 54264, 54265, 54266, 54267; not balanced as written (CPDFORMERROR)
O2 + 2-Oxoglutarate + L-asparaginyl-[hypoxia-inducible factor alpha subunit] <=> CO2 + Succinate + (3S)-3-hydroxy-L-asparaginyl-[hypoxia-inducible factor alpha subunit]
  54268, rxn53671; Rhea 54268, 54269, 54270, 54271; not balanced as written (CPDFORMERROR)
O2 + 2-Oxoglutarate + L-asparaginyl-[ankyrin-repeat domain protein] <=> CO2 + Succinate + (3S)-3-hydroxy-L-asparaginyl-[ankyrin-repeat domain protein]
  54272, rxn53672; Rhea 54272, 54273, 54274, 54275; not balanced as written (CPDFORMERROR)
O2 + 2-Oxoglutarate + L-aspartyl-[protein] <=> CO2 + Succinate + (3S)-3-hydroxy-L-aspartyl-[protein]
  54276, rxn53673; Rhea 54276, 54277, 54278, 54279; not balanced as written (CPDFORMERROR)
O2 + 2-Oxoglutarate + L-aspartyl-[ankyrin-repeat domain protein] <=> CO2 + Succinate + (3S)-3-hydroxy-L-aspartyl-[ankyrin-repeat domain protein]
  54280, rxn53674; Rhea 54280, 54281, 54282, 54283; not balanced as written (CPDFORMERROR)
H2O + N-(octadecanoyl)-sphing-4-enine-1-phosphocholine => H+ + Phosphocholine + N-octadecanoylsphing-4-enine
  54284, rxn53675; Rhea 54284, 54285, 54286, 54287
ATP + L-tyrosyl-[protein] <=> PPi + O-(5'-adenylyl)-L-tyrosyl-[protein]
  54288, rxn53676; Rhea 54288, 54289, 54290, 54291; not balanced as written (CPDFORMERROR)
ATP + L-threonyl-[protein] <=> PPi + 3-O-(5'-adenylyl)-L-threonyl-[protein]
  54292, rxn53677; Rhea 54292, 54293, 54294, 54295; not balanced as written (CPDFORMERROR)
GTP + L-tyrosyl-[protein] <=> PPi + O-(5'-guanylyl)-L-tyrosyl-[protein]
  54296, rxn53678; Rhea 54296, 54297, 54298, 54299; not balanced as written (CPDFORMERROR)
3-phosphoadenylylsulfate + Chondroitin 4-sulfate <=> Adenosine 3-5-bisphosphate + H+ + chondroitin 4',6'-bissulfate
  54300, rxn53679; Rhea 54300, 54301, 54302, 54303; not balanced as written (CPDFORMERROR)
3-phosphoadenylylsulfate + dermatan 4'-sulfate <=> Adenosine 3-5-bisphosphate + H+ + dermatan 4',6'-bissulfate
  54304, rxn53680; Rhea 54304, 54305, 54306, 54307; not balanced as written (CPDFORMERROR)
S-Adenosyl-L-methionine + pseudouridine(1191) in yeast 18S rRNA <=> S-Adenosyl-homocysteine + H+ + N(1)-methylpseudouridine(1191) in yeast 18S rRNA
  54308, rxn53681; Rhea 54308, 54309, 54310, 54311; not balanced as written (CPDFORMERROR)
O2 + 2 H+ + Delta7-Steroids + 2 Fe(II)-[cytochrome b5] <=> 2 H2O + Delta5-Delta7-Steroids + 2 Fe(III)-[cytochrome b5]
  54320, rxn53682; Rhea 54320, 54321, 54322, 54323; not balanced as written (CPDFORMERROR)
CPD-17768 + 8 oxidized 2[4Fe-4S]-[ferredoxin] <=> 16 H+ + CPD-17767 + 8 reduced 2[4Fe-4S]-[ferredoxin]
  54324, rxn53683; Rhea 54324, 54325, 54326, 54327; not balanced as written (CPDFORMERROR)
2 NADPH + 3 H+ + hexadecanoyl-acp <=> 2 NADP + Hexadecanol + ACP
  54328, rxn53684; Rhea 54328, 54329, 54330, 54331; not balanced as written (CI:-1)
CDPcholine + 1-hexadecanoyl-2-(4Z,7Z,10Z,13Z,16Z,19Z-docosahexaenoyl)-sn-glycerol <=> CMP + H+ + 1-hexadecanoyl-2-(4Z,7Z,10Z,13Z,16Z,19Z-docosahexaenoyl)-sn-glycero-3-phosphocholine
  54332, rxn53685; Rhea 54332, 54333, 54334, 54335
CDPcholine + 1,2-di-(9Z-hexadecenoyl)-sn-glycerol <=> CMP + H+ + 1,2-di-(9Z-hexadecenoyl)-sn-glycero-3-phosphocholine
  54336, rxn53686; Rhea 54336, 54337, 54338, 54339
CDPethanolamine + 1,2-di-(9Z-hexadecenoyl)-sn-glycerol <=> CMP + H+ + 1-16:1-2-16:1-phosphatidylethanolamine
  54340, rxn53687; Rhea 54340, 54341, 54342, 54343
CDPcholine + 1-octadecanoyl-2-(5Z,8Z,11Z,14Z-eicosatetraenoyl)-sn-glycerol <=> CMP + H+ + 1-octadecanoyl-2-(5Z,8Z,11Z,14Z-eicosatetraenoyl)-sn-glycero-3-phosphocholine
  54344, rxn53688; Rhea 54344, 54345, 54346, 54347
CDPcholine + 1-O-hexadecyl-2-acetyl-sn-glycerol <=> CMP + H+ + 1-O-hexadecyl-2-acetyl-sn-glycero-3-phosphocholine
  54348, rxn53689; Rhea 54348, 54349, 54350, 54351
CDPcholine + 1-O-hexadecyl-2-(5Z,8Z,11Z,14Z-eicosatetraenoyl)-sn-glycerol <=> CMP + H+ + 1-O-hexadecyl-2-(5Z,8Z,11Z,14Z)-eicosatetraenoyl-sn-glycero-3-phosphocholine
  54352, rxn53690; Rhea 54352, 54353, 54354, 54355
H2O + 1-tetradecanoyl-2-(9Z,12Z-octadecadienoyl)-sn-glycero-3-phosphocholine => H+ + Myristic acid + 2-(9Z,12Z-octadecadienoyl)-sn-glycero-3-phosphocholine
  54388, rxn53691; dG'0 -5.7 +/- 0.6 kcal/mol (eQuilibrator); Rhea 54388, 54389, 54390, 54391
H2O + 1-tetradecanoyl-2-(9Z,12Z-octadecadienoyl)-sn-glycero-3-phosphocholine => H+ + Linoleate + 1-14:0-2-lysophosphatidylcholine
  54392, rxn53692; dG'0 -5.4 +/- 0.7 kcal/mol (eQuilibrator); Rhea 54392, 54393, 54394, 54395
H2O + 1-tetradecanoyl-2-(5Z,8Z,11Z,14Z-eicosatetraenoyl)-sn-glycero-3-phosphocholine => H+ + Myristic acid + 2-(5Z,8Z,11Z,14Z)-eicosatetraenoyl-sn-glycero-3-phosphocholine
  54396, rxn53693; dG'0 -5.7 +/- 0.6 kcal/mol (eQuilibrator); Rhea 54396, 54397, 54398, 54399
H2O + 1-tetradecanoyl-2-(4Z,7Z,10Z,13Z,16Z,19Z-docosahexaenoyl)-sn-glycero-3-phosphocholine => H+ + Myristic acid + 2-(4Z,7Z,10Z,13Z,16Z,19Z-docosahexaenoyl)-sn-glycero-3-phosphocholine
  54400, rxn53694; dG'0 -5.7 +/- 0.6 kcal/mol (eQuilibrator); Rhea 54400, 54401, 54402, 54403
H2O + dimyristoylphosphatidylcholine => H+ + Myristic acid + 2-tetradecanoyl-sn-glycero-3-phosphocholine
  54404, rxn53695; dG'0 -5.7 +/- 0.6 kcal/mol (eQuilibrator); Rhea 54404, 54405, 54406, 54407
H2O + 1-octadecanoyl-2-acetyl-sn-glycero-3-phosphocholine => Acetate + H+ + 1-18:0-lysoPC
  54408, rxn53696; dG'0 -8.3 +/- 0.6 kcal/mol (eQuilibrator); Rhea 54408, 54409, 54410, 54411
NADP + 3-Oxo-5-Beta-Steroids <=> NADPH + H+ + 3-Oxo-Delta-4-Steroids
  54412, rxn53697; Rhea 54412, 54413, 54414, 54415
NAD + L-aspartyl-[protein] <=> Nicotinamide + 4-O-(ADP-D-ribosyl)-L-aspartyl-[protein]
  54424, rxn53698; Rhea 54424, 54425, 54426, 54427; not balanced as written (CPDFORMERROR)
H2O + 4-O-(ADP-D-ribosyl)-L-aspartyl-[protein] <=> H+ + ADPribose + L-aspartyl-[protein]
  54428, rxn53699; Rhea 54428, 54429, 54430, 54431; not balanced as written (CPDFORMERROR)
O2 + 2-Oxoglutarate + CPD-11512 <=> H2O + CO2 + Succinate + a (4S)-2,3-dehydroflavan-3,4-diol
  54436, rxn53700; Rhea 54436, 54437, 54438, 54439
a (4S)-2,3-dehydroflavan-3,4-diol <=> H2O + 3-OH-Anthocyanidins
  54440, rxn53701; Rhea 54440, 54441, 54442, 54443
H2O + an N-acyl-L-alpha-aminoacyl-tRNA <=> H+ + an N-acyl-L-amino acid + a tRNA
  54448, rxn53702; Rhea 54448, 54449, 54450, 54451; not balanced as written (CPDFORMERROR)
NAD + a 5,6-dihydrouridine in tRNA <=> NADH + H+ + a uridine in tRNA
  54452, rxn53703; Rhea 54452, 54453, 54454, 54455; not balanced as written (CPDFORMERROR)
H2O + dimyristoylphosphatidylcholine => H+ + Myristic acid + 1-14:0-2-lysophosphatidylcholine
  54456, rxn53704; dG'0 -6.7 +/- 0.6 kcal/mol (eQuilibrator); Rhea 54456, 54457, 54458, 54459
H2O + 1-octadecanoyl-2-pentanoyl-sn-glycero-3-phosphocholine => H+ + Valerate + 1-18:0-lysoPC
  54460, rxn53705; dG'0 -6.7 +/- 0.6 kcal/mol (eQuilibrator); Rhea 54460, 54461, 54462, 54463
H2O + 1-octadecanoyl-2-hexanoyl-sn-glycero-3-phosphocholine => H+ + Hexanoate + 1-18:0-lysoPC
  54464, rxn53706; dG'0 -6.7 +/- 0.6 kcal/mol (eQuilibrator); Rhea 54464, 54465, 54466, 54467
H2O + 1-octadecanoyl-2-octanoyl-sn-glycero-3-phosphocholine => H+ + octanoate + 1-18:0-lysoPC
  54468, rxn53707; dG'0 -6.7 +/- 0.6 kcal/mol (eQuilibrator); Rhea 54468, 54469, 54470, 54471
H2O + 1-octadecanoyl-2-nonanoyl-sn-glycero-3-phosphocholine => H+ + Nonanoate + 1-18:0-lysoPC
  54472, rxn53708; dG'0 -6.7 +/- 0.6 kcal/mol (eQuilibrator); Rhea 54472, 54473, 54474, 54475
H2O + 1-octadecanoyl-2-dodecanoyl-sn-glycero-3-phosphocholine => H+ + ddca + 1-18:0-lysoPC
  54476, rxn53709; dG'0 -6.7 +/- 0.6 kcal/mol (eQuilibrator); Rhea 54476, 54477, 54478, 54479
H2O + 1-octadecanoyl-2-tetradecanoyl-sn-glycero-3-phosphocholine => H+ + Myristic acid + 1-18:0-lysoPC
  54480, rxn53710; dG'0 -6.7 +/- 0.6 kcal/mol (eQuilibrator); Rhea 54480, 54481, 54482, 54483
1,2-dihexanoyl-sn-glycero-3-phosphocholine + 1,2-diheptanoyl-sn-glycero-3-phosphocholine <=> 1-hexanoyl-2-heptanoyl-sn-glycero-3-phosphocholine + 1-heptanoyl-2-hexanoyl-sn-glycero-3-phosphocholine
  54484, rxn53711; dG'0 0.0 +/- 0.0 kcal/mol (eQuilibrator); Rhea 54484, 54485, 54486, 54487
1,2-dihexadecanoyl-sn-glycero-3-phosphocholine + 1,2-diheptanoyl-sn-glycero-3-phosphocholine <=> 1-hexadecanoyl-2-heptanoyl-sn-glycero-3-phosphocholine + 1-heptanoyl-2-hexadecanoyl-sn-glycero-3-phosphocholine
  54488, rxn53712; dG'0 0.0 +/- 0.0 kcal/mol (eQuilibrator); Rhea 54488, 54489, 54490, 54491
1,2-diheptanoyl-sn-glycero-3-phosphocholine + 1,2-dihexanoyl-sn-glycero-3-phosphoethanolamine <=> 1-hexanoyl-2-heptanoyl-sn-glycero-3-phosphocholine + 1-heptanoyl-2-hexanoyl-sn-glycero-3-phosphoethanolamine
  54492, rxn53713; dG'0 -0.0 +/- 0.0 kcal/mol (eQuilibrator); Rhea 54492, 54493, 54494, 54495
Copalyl diphosphate <=> PPi + ent-atiserene
  54496, rxn53714; Rhea 54496, 54497, 54498, 54499
peregrinol diphosphate => PPi + (13R)-9,13-epoxylabd-14-ene
  54512, rxn53715; Rhea 54512, 54513, 54514, 54515
(13E)-8alpha-hydroxylabda-13-en-15-yl diphosphate => PPi + (13R)-manoyl oxide
  54516, rxn53716; Rhea 54516, 54517, 54518, 54519
H+ + Acetoacetate + 2-Oxopropanal <=> CO2 + 3-hydroxyhexane-2,5-dione
  54524, rxn53717; dG'0 -8.1 +/- 1.3 kcal/mol (Group contribution); Rhea 54524, 54525, 54526, 54527
H2O + O(3)-[beta-D-galactosyl-(1->3)-N-acetyl-alpha-D-galactosaminyl]-L-threonyl-[protein] <=> beta-D-Galactopyranosyl-(1->3)-N-acetyl-D-galactosamine + L-threonyl-[protein]
  54540, rxn53718; Rhea 54540, 54541, 54542, 54543; not balanced as written (CPDFORMERROR)
1,2-dihexanoyl-sn-glycero-3-phosphoethanolamine + 2-heptanoyl-sn-glycero-3-phosphocholine <=> 1-hexanoyl-2-heptanoyl-sn-glycero-3-phosphocholine + hexanoyl-sn-glycero-3-phosphoethanolamine
  54544, rxn53719; Rhea 54544, 54545, 54546, 54547; not balanced as written (MI:C:-6/H:-12/O:-1/R:2)
H2O + D-xylulose 1,5-bisphosphate <=> Phosphate + D-Xylulose5-phosphate
  54548, rxn53720; dG'0 -3.9 +/- 1.5 kcal/mol (dGPredictor); Rhea 54548, 54549, 54550, 54551
H2O + 1-O-hexadecyl-2-nonadioyl-sn-glycero-3-phosphocholine => H+ + Azelaic acid + 1-O-hexadecyl-sn-glycero-3-phosphocholine
  54552, rxn53721; dG'0 -7.1 +/- 0.6 kcal/mol (eQuilibrator); Rhea 54552, 54553, 54554, 54555
ATP + H+ + a 5'-end ribonucleotide-tRNA(His) <=> PPi + a 5'-end adenosine-5'-diphospho-5'-ribonucleotide-tRNA(His)
  54556, rxn53722; Rhea 54556, 54557, 54558, 54559; not balanced as written (CPDFORMERROR)
GTP + a 5'-end adenosine-5'-diphospho-5'-ribonucleotide-tRNA(His) <=> AMP + H+ + a 5'-end triphospho-guanosine-ribonucleotide-tRNA(His)
  54560, rxn53723; Rhea 54560, 54561, 54562, 54563; not balanced as written (CPDFORMERROR)
H2O + ATP + GTP + a 5'-end ribonucleotide-tRNA(His) <=> 2 PPi + AMP + H+ + a 5'-end phospho-guanosine-ribonucleotide-tRNA(His)
  54564, rxn53724; Rhea 54564, 54565, 54566, 54567; not balanced as written (CPDFORMERROR)
a uridine in rRNA <=> a pseudouridine in rRNA
  54568, rxn53725; Rhea 54568, 54569, 54570, 54571; not balanced as written (CPDFORMERROR)
a uridine in tRNA <=> a pseudouridine in tRNA
  54572, rxn53726; Rhea 54572, 54573, 54574, 54575; not balanced as written (CPDFORMERROR)
O2 + 2-Oxoglutarate + an N(1)-methyladenosine in tRNA <=> CO2 + Succinate + Formaldehyde + an adenosine in tRNA
  54576, rxn53727; Rhea 54576, 54577, 54578, 54579; not balanced as written (CPDFORMERROR)
ATP + a 5'-end dephospho-ribonucleoside-RNA <=> ADP + H+ + a 5'-end 5'-monophospho-ribonucleoside-RNA
  54580, rxn53728; Rhea 54580, 54581, 54582, 54583; not balanced as written (CPDFORMERROR)
S-Adenosyl-L-methionine + a guanosine in 18S rRNA <=> S-Adenosyl-homocysteine + an N(7)-methylguanosine in 18S rRNA
  54584, rxn53729; Rhea 54584, 54585, 54586, 54587; not balanced as written (CPDFORMERROR)
S-Adenosyl-L-methionine + uridine in 25S rRNA <=> S-Adenosyl-homocysteine + H+ + N(3)-methyluridine in 25S rRNA
  54588, rxn53730; Rhea 54588, 54589, 54590, 54591; not balanced as written (CPDFORMERROR)
GTP + H+ + a 5'-end diphospho-(purine-ribonucleoside) in mRNA <=> PPi + a 5'-end (5'-triphosphoguanosine)-(purine-ribonucleoside) in mRNA
  54592, rxn53731; Rhea 54592, 54593, 54594, 54595; not balanced as written (CPDFORMERROR)
O2 + 2-Oxoglutarate + Palmitoyl-CoA => CO2 + Succinate + 2-hydroxyhexadecanoyl-CoA
  54596, rxn53732; Rhea 54596, 54597, 54598, 54599
O2 + 2-Oxoglutarate + Octanoyl-CoA => CO2 + Succinate + 2-hydroxyoctanoyl-CoA
  54600, rxn53733; Rhea 54600, 54601, 54602, 54603
O2 + 2-Oxoglutarate + Decanoyl-CoA => CO2 + Succinate + 2-hydroxydecanoyl-CoA
  54604, rxn53734; Rhea 54604, 54605, 54606, 54607
2 H+ + a 5'-end diphospho-(purine-ribonucleoside) in mRNA + N(epsilon)-GMP-L-lysyl-[protein] <=> a 5'-end (5'-triphosphoguanosine)-(purine-ribonucleoside) in mRNA + L-lysyl-[protein]
  54608, rxn53735; Rhea 54608, 54609, 54610, 54611; not balanced as written (CPDFORMERROR)
O2 + 2-Oxoglutarate + Isovaleryl-CoA => CO2 + Succinate + 2-hydroxy-3-methylbutanoyl-CoA
  54612, rxn53736; Rhea 54612, 54613, 54614, 54615
O2 + 2-Oxoglutarate + heptadecanoyl-CoA => CO2 + Succinate + 2-hydroxyheptadecanoyl-CoA
  54616, rxn53737; Rhea 54616, 54617, 54618, 54619
O2 + 2-Oxoglutarate + Icosanoyl-CoA => CO2 + Succinate + 2-hydroxyeicosanoyl-CoA
  54620, rxn53738; Rhea 54620, 54621, 54622, 54623
O2 + 2-Oxoglutarate + strcoa => CO2 + Succinate + 2-hydroxyoctadecanoyl-CoA
  54624, rxn53739; Rhea 54624, 54625, 54626, 54627
O2 + 2-Oxoglutarate + Lauroyl-CoA => CO2 + Succinate + 2-hydroxydodecanoyl-CoA
  54628, rxn53740; Rhea 54628, 54629, 54630, 54631
O2 + 2-Oxoglutarate + Myristoyl-CoA => CO2 + Succinate + 2-hydroxytetradecanoyl-CoA
  54632, rxn53741; Rhea 54632, 54633, 54634, 54635
H2O + Geranylgeranyl diphosphate => ent-8alpha-hydroxylabd-13-en-15-yl diphosphate
  54648, rxn53742; Rhea 54648, 54649, 54650, 54651
H2O + Geranylgeranyl diphosphate => peregrinol diphosphate
  54652, rxn53743; Rhea 54652, 54653, 54654, 54655
Linalool <=> Geraniol
  54656, rxn53744; dG'0 0.8 +/- 0.6 kcal/mol (eQuilibrator); Rhea 54656, 54657, 54658, 54659
Aliphatic-S-hydroxynitriles <=> HCN + RCHO
  54660, rxn53745; Rhea 54660, 54661, 54662, 54663
ATP + 4-Hydroxybenzoate + holo-[4-hydroxyphenylalkanoate synthase] <=> PPi + AMP + 4-hydroxyphenyl-[4-hydroxyphenylalkanoate synthase]
  54696, rxn53746; Rhea 54696, 54697, 54698, 54699; not balanced as written (CPDFORMERROR)
4-hydroxybenzoyl-adenylate + holo-[4-hydroxyphenylalkanoate synthase] <=> AMP + H+ + 4-hydroxyphenyl-[4-hydroxyphenylalkanoate synthase]
  54700, rxn53747; Rhea 54700, 54701, 54702, 54703; not balanced as written (CPDFORMERROR)
S-Adenosyl-L-methionine + N-terminal N-methyl-L-alanyl-L-prolyl-L-lysyl-[protein] <=> S-Adenosyl-homocysteine + H+ + N-terminal N,N-dimethyl-L-alanyl-L-prolyl-L-lysyl-[protein]
  54704, rxn53748; Rhea 54704, 54705, 54706, 54707; not balanced as written (CPDFORMERROR)
S-Adenosyl-L-methionine + N-terminal N,N-dimethyl-L-alanyl-L-prolyl-L-lysyl-[protein] <=> S-Adenosyl-homocysteine + H+ + N-terminal N,N,N-trimethyl-L-alanyl-L-prolyl-L-lysyl-[protein]
  54708, rxn53749; Rhea 54708, 54709, 54710, 54711; not balanced as written (CPDFORMERROR)
3 S-Adenosyl-L-methionine + N-terminal L-alanyl-L-prolyl-L-lysyl-[protein] <=> 3 S-Adenosyl-homocysteine + 3 H+ + N-terminal N,N,N-trimethyl-L-alanyl-L-prolyl-L-lysyl-[protein]
  54712, rxn53750; Rhea 54712, 54713, 54714, 54715; not balanced as written (CPDFORMERROR)
S-Adenosyl-L-methionine + N-terminal N-methyl-L-seryl-L-prolyl-L-lysyl-[protein] <=> S-Adenosyl-homocysteine + H+ + N-terminal N,N-dimethyl-L-seryl-L-prolyl-L-lysyl-[protein]
  54716, rxn53751; Rhea 54716, 54717, 54718, 54719; not balanced as written (CPDFORMERROR)
S-Adenosyl-L-methionine + N-terminal N,N-dimethyl-L-seryl-L-prolyl-L-lysyl-[protein] <=> S-Adenosyl-homocysteine + H+ + N-terminal N,N,N-trimethyl-L-seryl-L-prolyl-L-lysyl-[protein]
  54720, rxn53752; Rhea 54720, 54721, 54722, 54723; not balanced as written (CPDFORMERROR)
3 S-Adenosyl-L-methionine + N-terminal L-seryl-L-prolyl-L-lysyl-[protein] <=> 3 S-Adenosyl-homocysteine + 3 H+ + N-terminal N,N,N-trimethyl-L-seryl-L-prolyl-L-lysyl-[protein]
  54724, rxn53753; Rhea 54724, 54725, 54726, 54727; not balanced as written (CPDFORMERROR)
Acetyl-CoA + N(6)-carboxybiotinyl-L-lysyl-[protein] <=> Malonyl-CoA + N(6)-biotinyl-L-lysyl-[protein]
  54728, rxn53754; Rhea 54728, 54729, 54730, 54731; not balanced as written (CPDFORMERROR)
S-Adenosyl-L-methionine + N-terminal N-methyl-L-prolyl-L-prolyl-L-lysyl-[protein] <=> S-Adenosyl-homocysteine + H+ + N-terminal N,N-dimethyl-L-prolyl-L-prolyl-L-lysyl-[protein]
  54732, rxn53755; Rhea 54732, 54733, 54734, 54735; not balanced as written (CPDFORMERROR)
2 S-Adenosyl-L-methionine + N-terminal L-prolyl-L-prolyl-L-lysyl-[protein] <=> 2 S-Adenosyl-homocysteine + 2 H+ + N-terminal N,N-dimethyl-L-prolyl-L-prolyl-L-lysyl-[protein]
  54736, rxn53756; Rhea 54736, 54737, 54738, 54739; not balanced as written (CPDFORMERROR)
O2 + 9alpha,11alpha-methylene thromboxane A2 + reduced [NADPH--hemoprotein reductase] <=> H2O + H+ + 19-hydroxy-9alpha,11alpha-methylene thromboxane A2 + oxidized [NADPH--hemoprotein reductase]
  54740, rxn53757; Rhea 54740, 54741, 54742, 54743; not balanced as written (CPDFORMERROR)
O2 + 9alpha,11alpha-methylene thromboxane A2 + reduced [NADPH--hemoprotein reductase] <=> H2O + H+ + 18-hydroxy-9alpha,11alpha-methylene thromboxane A2 + oxidized [NADPH--hemoprotein reductase]
  54744, rxn53758; Rhea 54744, 54745, 54746, 54747; not balanced as written (CPDFORMERROR)
Methanophenazine + reduced coenzyme F420-(gamma-L-Glu)(n) <=> H+ + Dihydromethanophenazine + oxidized coenzyme F420-(gamma-L-Glu)(n)
  54752, rxn53759; Rhea 54752, 54753, 54754, 54755; not balanced as written (CPDFORMERROR)
5-carboxy-1-(5-O-phospho-beta-D-ribofuranosyl)pyridin-1-ium-3-carbonyl adenylate + [LarE protein]-L-cysteine <=> AMP + H+ + [LarE protein]-S-[5-carboxy-1-(5-O-phosphono-beta-D-ribofuranosyl)pyridinium-3-carbonyl]-L-cysteine
  54764, rxn53760; Rhea 54764, 54765, 54766, 54767; not balanced as written (CPDFORMERROR)
[LarE protein]-S-[5-carboxy-1-(5-O-phosphono-beta-D-ribofuranosyl)pyridinium-3-carbonyl]-L-cysteine <=> H+ + PCTMN + [LarE protein]-dehydroalanine
  54768, rxn53761; Rhea 54768, 54769, 54770, 54771; not balanced as written (CPDFORMERROR)
1-(5-O-phospho-beta-D-ribofuranosyl)-5-(sulfanylcarbonyl)pyridin-1-ium-3-carbonyl adenylate + [LarE protein]-L-cysteine <=> AMP + H+ + [LarE protein]-S-[1-(5-O-phosphono-beta-D-ribofuranosyl)-5-(sulfanylcarbonyl)pyridinium-3-carbonyl]-L-cysteine
  54776, rxn53762; Rhea 54776, 54777, 54778, 54779; not balanced as written (CPDFORMERROR)
[LarE protein]-S-[1-(5-O-phosphono-beta-D-ribofuranosyl)-5-(sulfanylcarbonyl)pyridinium-3-carbonyl]-L-cysteine <=> H+ + P2TMN + [LarE protein]-dehydroalanine
  54780, rxn53763; Rhea 54780, 54781, 54782, 54783; not balanced as written (CPDFORMERROR)
H+ + Ni(II)-pyridinium-3,5-bisthiocarboxylate mononucleotide <=> Ni2+ + P2TMN
  54784, rxn53764; Rhea 54784, 54785, 54786, 54787
ATP + P2CMN + [LarE protein]-L-cysteine <=> PPi + AMP + H+ + PCTMN + [LarE protein]-dehydroalanine
  54788, rxn53765; Rhea 54788, 54789, 54790, 54791; not balanced as written (CPDFORMERROR)
7-methyl-GTP + [nsP1 protein]-L-histidine <=> PPi + [nsP1 protein]-N(tele)-(N(7)-methylguanosine 5'-phospho)-L-histidine
  54792, rxn53766; Rhea 54792, 54793, 54794, 54795; not balanced as written (CPDFORMERROR)
H+ + a 5'-end diphospho-(purine-ribonucleoside) in mRNA + [nsP1 protein]-N(tele)-(N(7)-methylguanosine 5'-phospho)-L-histidine <=> a 5'-end (N(7)-methyl 5'-triphosphoguanosine)-(purine-ribonucleoside) in mRNA + [nsP1 protein]-L-histidine
  54800, rxn53767; Rhea 54800, 54801, 54802, 54803; not balanced as written (CPDFORMERROR)
L-glutaminyl-[protein] + L-lysyl-[protein] <=> NH3 + [protein]-L-lysyl-N(6)-5-L-glutamyl-[protein]
  54816, rxn53768; Rhea 54816, 54817, 54818, 54819; not balanced as written (CPDFORMERROR)
H2O + N-{alpha-Glc-(1->3)-alpha-Man-(1->2)-alpha-Man-(1->2)-alpha-Man-(1->3)-[alpha-Man-(1->2)-alpha-Man-(1->3)-[alpha-Man-(1->2)-alpha-Man-(1->6)]-alpha-Man-(1->6)]-beta-Man-(1->4)-beta-GlcNAc-(1->4)-beta-GlcNAc}-L-asparaginyl-[protein] <=> alpha-D-glucosyl-(1->3)-D-mannopyranose + N(4)-{alpha-D-Man-(1->2)-alpha-D-Man-(1->3)-[alpha-D-Man-(1->2)-alpha-D-Man-(1->3)-[alpha-D-Man-(1->2)-alpha-D-Man-(1->6)]-alpha-D-Man-(1->6)]-beta-D-Man-(1->4)-beta-D-GlaNAc-(1->4)-beta-D-GlcNAc}-L-asparaginyl-[protein] (N-glucan mannose isomer 8A1,2,3B1,2)
  54824, rxn53769; Rhea 54824, 54825, 54826, 54827; not balanced as written (CPDFORMERROR)
O2 + Jasmonoyl-Amino-Acid-Conjugates + reduced [NADPH--hemoprotein reductase] <=> H2O + H+ + CPD-19821 + oxidized [NADPH--hemoprotein reductase]
  54832, rxn53770; Rhea 54832, 54833, 54834, 54835; not balanced as written (CPDFORMERROR)
NADPH + O2 + H+ + 2-Heptanone => H2O + NADP + pentyl acetate
  54836, rxn53771; Rhea 54836, 54837, 54838, 54839
NADPH + O2 + H+ + 3-Octanone => H2O + NADP + pentyl propanoate
  54840, rxn53772; Rhea 54840, 54841, 54842, 54843
NADPH + O2 + H+ + 3-hexanone => H2O + NADP + ethyl butanoate
  54844, rxn53773; Rhea 54844, 54845, 54846, 54847
NADPH + O2 + H+ + 3-hexanone => H2O + NADP + propyl propanoate
  54848, rxn53774; Rhea 54848, 54849, 54850, 54851
NADPH + O2 + H+ + heptan-4-one => H2O + NADP + propyl butanoate
  54852, rxn53775; Rhea 54852, 54853, 54854, 54855
NADPH + O2 + H+ + 3-Octanone => H2O + NADP + ethyl caproate
  54856, rxn53776; Rhea 54856, 54857, 54858, 54859
NADPH + O2 + H+ + Geranial => H2O + NADP + (1E)-2,6-dimethylhepta-1,5-dien-1-yl formate
  54860, rxn53777; Rhea 54860, 54861, 54862, 54863
NADPH + O2 + H+ + Sulcatone => H2O + NADP + 4-methylpent-3-en-1-yl acetate
  54864, rxn53778; Rhea 54864, 54865, 54866, 54867
NADH + H+ + (2E)-butenoyl-[ACP] <=> NAD + Butyryl-ACP
  54868, rxn53779; Rhea 54868, 54869, 54870, 54871; not balanced as written (CPDFORMERROR)
(4S,7S)-7-hydroxy-4-isopropenyl-7-methyloxepan-2-one => H+ + (3S)-3-Isopropenyl-6-oxoheptanoate
  54876, rxn53780; Rhea 54876, 54877, 54878, 54879
(4R,7R)-7-hydroxy-4-isopropenyl-7-methyloxepan-2-one => H+ + (3R)-3-Isopropenyl-6-oxoheptanoate
  54880, rxn53781; Rhea 54880, 54881, 54882, 54883
NADP + L-Arginyl-protein <=> H+ + Nicotinamide + N(omega)-(2'-phospho-ADP-D-ribosyl)-L-arginyl-[protein]
  54884, rxn53782; Rhea 54884, 54885, 54886, 54887; not balanced as written (CPDFORMERROR)
ATP + CoA + OPC-8 <=> PPi + AMP + OPC8-CoA
  54888, rxn53783; dG'0 -2.8 +/- 0.4 kcal/mol (eQuilibrator); Rhea 54888, 54889, 54890, 54891
ATP + PCTMN + [LarE protein]-L-cysteine <=> PPi + AMP + H+ + P2TMN + [LarE protein]-dehydroalanine
  54892, rxn53784; Rhea 54892, 54893, 54894, 54895; not balanced as written (CPDFORMERROR)
ATP + CoA + 12-OPDA <=> PPi + AMP + (10Z,15Z)-12-oxophytodienoyl-CoA
  54896, rxn53785; dG'0 -3.2 +/- 1.6 kcal/mol (dGPredictor); Rhea 54896, 54897, 54898, 54899
NADH + H+ + (2E,9Z)-hexadecadienoyl-[ACP] <=> NAD + (9Z)-hexadecenoyl-[ACP]
  54904, rxn53786; Rhea 54904, 54905, 54906, 54907; not balanced as written (CPDFORMERROR)
NADPH + H+ + sorbyl-CoA => NADP + (4E)-hexenoyl-CoA
  54908, rxn53787; dG'0 -15.5 +/- 0.4 kcal/mol (eQuilibrator); Rhea 54908, 54909, 54910, 54911
NADP + 13-cis-Retinol <=> NADPH + H+ + (2Z,4E,6E,8E)-3,7-dimethyl-9-(2,6,6-trimethylcyclohex-1-en-1-yl)nona-2,4,6,8-tetraenal
  54920, rxn53788; dG'0 6.9 +/- 0.3 kcal/mol (eQuilibrator); Rhea 54920, 54921, 54922, 54923
H+ + Malonyl-acyl-carrierprotein- + (7Z)-tetradecenoyl-[ACP] <=> CO2 + ACP + 3-oxo-(9Z)-hexadecenoyl-[ACP]
  54924, rxn53789; Rhea 54924, 54925, 54926, 54927; not balanced as written (CPDFORMERROR)
NADPH + H+ + 3-oxo-(9Z)-hexadecenoyl-[ACP] <=> NADP + (3R)-hydroxy-(9Z)-hexadecenoyl-[ACP]
  54928, rxn53790; Rhea 54928, 54929, 54930, 54931; not balanced as written (CPDFORMERROR)
(3R)-hydroxy-(9Z)-hexadecenoyl-[ACP] <=> H2O + (2E,9Z)-hexadecadienoyl-[ACP]
  54932, rxn53791; Rhea 54932, 54933, 54934, 54935; not balanced as written (CPDFORMERROR)
H+ + Malonyl-acyl-carrierprotein- + (3Z)-decenoyl-[ACP] <=> CO2 + ACP + 3-oxo-(5Z)-dodecenoyl-[ACP]
  54940, rxn53792; Rhea 54940, 54941, 54942, 54943; not balanced as written (CPDFORMERROR)
NADPH + H+ + 3-oxo-(5Z)-dodecenoyl-[ACP] <=> NADP + (3R)-hydroxy-(5Z)-dodecenoyl-[ACP]
  54944, rxn53793; Rhea 54944, 54945, 54946, 54947; not balanced as written (CPDFORMERROR)